Adgrb3
Organism: Mus musculus
Protein name: Adhesion G protein-coupled receptor B3

Ligands in cell-cell communication lists:
C1ql1 (C1q-related factor): listed by CellChatDB v2, ConnectomeDB2025, OmniPath ligrecextra; ADGRB signalling; cell-cell contact; inferred from the human pair; PMID 31462748, 21262840, 28968187
C1ql2 (Complement C1q-like protein 2): listed by CellChatDB v2, ConnectomeDB2025, OmniPath ligrecextra; ADGRB signalling; cell-cell contact; inferred from the human pair; PMID 31462748, 21262840, 28968187
C1ql3 (Complement C1q-like protein 3): listed by CellChatDB v2, ConnectomeDB2025, OmniPath ligrecextra; ADGRB signalling; cell-cell contact; inferred from the human pair; PMID 31462748, 21262840, 33337553, 28968187
C1ql4 (Complement C1q-like protein 4): listed by CellChatDB v2, ConnectomeDB2025, OmniPath ligrecextra; ADGRB signalling; cell-cell contact; inferred from the human pair; PMID 31462748, 21262840, 28968187
Rtn4r (Reticulon-4 receptor): listed by ConnectomeDB2025; PMID 34758294
Rtn4rl1 (Reticulon-4 receptor-like 1): listed by ConnectomeDB2025; PMID 34758294
Rtn4rl2 (Reticulon-4 receptor-like 2): listed by ConnectomeDB2025; PMID 34758294